Text mining of the figure suggests these Homo sapiens genes: YY1, CDH1, CDH2

Caption: Inhibition of the dysregulated NF-kB/YY1/Snail loop. This figure represents the hyperactivated NF-κB pathway and downstream overexpression of YY1 and Snail that lead to the EMT phenotype. Treatment of cancer cells with various inhibitors of YY1 results in the reversal of the EMT phenotype.
Paper: Targeting the Overexpressed YY1 in Cancer Inhibits EMT and Metastasis. Anne Arah Cho, et al. Crit Rev Oncog. ;22(1-2):49-61. PMC5955615, F1
Pathway figure: Inhibition of the dysregulated NF-kB/YY1/Snail loop
